# L-2-hydroxyphytanate:oxygen 2-oxidoreductase
KEGG reaction R07151

Equation
L-2-Hydroxyphytanate + Oxygen <=> 2-Oxophytanate + Hydrogen peroxide

Compounds
Oxygen (C00007, O2)
Hydrogen peroxide (C00027, H2O2)
2-Oxophytanate (C02117, C20H38O3)
L-2-Hydroxyphytanate (C02982, C20H40O3)

Substrate-product pairs
2-Oxophytanate / L-2-Hydroxyphytanate (RC00084)
Oxygen / Hydrogen peroxide (RC02755)

Enzymes
hydroxyphytanate oxidase (EC 1.1.3.27)

Cross-references
RHEA: 21683
